Arv1 (MGI:MGI:1916115)
GO-CAM causal activity model. Organism: Mus musculus.

Annotated activities:
- Arv1 acts causally upstream of or within regulation of cholesterol metabolic process [mutant phenotype: PMID 20663892]
- Arv1 acts causally upstream of or within cholesterol transport [sequence orthology: PMID 20663892]
- Arv1 has no recorded molecular function [no data found: GO_REF:0000015]
- Arv1 acts causally upstream of or within bile acid metabolic process [mutant phenotype: PMID 20663892]